# The Peptide-based Ionophore (PbI) Family (TC 2.B.144)

Transporter Classification Database family. Class 2: Electrochemical Potential-driven Transporters; subclass 2.B: Nonribosomally synthesized porters.

The Peptide-based Ionophore (PbI) Family

Synthetic ionophores are attractive transporters due to their structural robustness and simplicity (see Pérez-Pérez et al. 2025 for a review of this and the following paragraphs. Nature has served as inspiration for the development of synthetic carriers, such as in the case of natural depsipeptide cereulide, which is a well-known cytotoxin that acts as a K+ ionophore, mainly in pancreatic beta cells, impairing insulin secretion. Barboiu et al were able to mimic the activity of this natural peptide with a synthetic cyclic depsipeptide with high K+/Na+ selectivity, which worked as a monovalent M+/H+ antiporter and mimicked cereulide effect on beta cells (Pérez-Pérez et al. 2025).

In 2019 Lee et al. developed helical poly-L-lysine peptides conjugated with trimethylammonium and crown ether moieties to achieve potassium transport and induce endoplasmic reticulum stress-mediated apoptosis. These molecules acted as selective K+ ionophores and exhibited antitumoral activity. In 2020, Madhavan's group designed low molecular weight cation-selective carriers based on di- to tetrapeptides equipped with aminobenzoic acid and L/D-alanine, which were able to transport cations through an antiport M+/H+ or symport M+/OH mechanism. Due to their tuneable yet simple structures, peptides can also be used as scaffolds for enhancing ion transport activity and selectivity. More recently, the same group designed a new lipidomimetic peptide for HCl transport, which comprises two aspartate residues bearing three carboxylate units, two of them to append long alkyl chains and a free one as a polar hydrophilic group. The anion binds to the NH groups of the peptide, and the lipid-like structure facilitates membrane integration and flipping. The resulting carriers exhibit H+ > Cl >> M+ selectivity, probably due to the protonation of the free carboxylate and the weak halide-binding ability of the NH groups.

In indiependent work, Madhavan and colleagues approached an ion pair co-transport system by using simple cyclic dipeptides with ester motif pendants. The designed molecules had the ability to co-transport M+/X ions through a symport mechanism with potassium selectivity. The NH groups in the peptide scaffold favour the interaction with Cl, while the carbonyl and ester linkages interact with K+ and H+. The unique supramolecular properties of D, L-cyclic peptides make them interesting scaffolds for the design of new ion transport systems. In 2020, Fuertes et al. designed dimeric symport ionophores based on pyridine-decorated cyclic peptides. The α,γ-cyclic peptide scaffold provided the right topological disposition for the three pyridine moieties to coordinate ions. In the proposed transport mechanism, besides the expected cation recognition, pyridine units simultaneously coordinated with anions through anion-π interactions or hydrogen bonds, having the same recognition motif for both ions.

Anion selectivity could be tuned by changing the pyridine isomer appended to the cyclic peptide. In subsequent work, they used similar α,γ-cyclic peptide scaffolds that were functionalized with flexible pendants to obtain dimeric membrane-spanning ionophores. These flexible pendants incorporated polar end groups that could reach both membrane sides, inducing a transient permeable state. A small library of oligoethylene glycol-based moieties were attached to the cyclic peptide scaffold via click chemistry, leading to a library of compounds providing different transport behaviours. The same group later exploited a similar cyclic peptide backbone for the generation of dimeric supramolecular capsules that entrapped hydrated anion clusters by the addition of tris(triazolyethyl)amine caps attached to a central peptide scaffold. The resultant supramolecular capsules were also able to transport Cl across phospholipid bilayers through a symport H+/Cl or antiport OH/Cl mechanism (see Pérez-Pérez et al. 2025 for details and the original references.